Defective Base Excision Repair Associated with NTHL1

Organism: Homo sapiens
Source: Reactome R-HSA-9616333

NTHL1 is a DNA N-glycosylase that catalyzes the first step in base excision repair (BER), the primary repair pathway for oxidative DNA damage. NTHL1 can recognize and remove oxidized cytosine, adenine and thymine, in the form of cytosine glycol (Cg), 4,6-diamino-5-formamidopyrimidine (FapyA), and thymine glycol (Tg), respectively. NTHL1 can also recognize and remove dihydrouracil (DHU), produced by cytosine deamination. Germline mutations that impair function of NTHL1 predispose affected patients to a cancer syndrome (NTHL1 syndrome) that involves adenomatous polyposis and colorectal cancer, similar to MUTYH-associated polyposis (MAP), but also causes development of tumors in other organs, such as breast, bladder, skin, uterus and brain. Only patients with mutations in both alleles of NTHL1 are affected, indicative of an autosomally recessive inheritance (Weren et al. 2015, Rivera et al. 2015, Broderick et al. 2017, Grolleman et al. 2019). Some common NTHL1 polymorphisms may results in reduced NTHL1 function, but predisposition of affected individuals to cancer has not been studied in full (Galick et al. 2013). Mice that are double knockout for Neil1 and Nthl1 genes accumulate DNA damage in the form of FapyA and FapyG and are more prone to development of lung adenocarcinoma than single Neil1 or Nthl1 gene knockouts (Chan et al. 2009). Biallelic loss-of-function mutations in NTHL1 result in a mutational signature characterized by C>T transitions at non-CpG sites (Grolleman et al. 2019). For review, please refer to Weren et al. 2018.
Besides loss-of-function mutations, NTHL1 is amplified and overexpressed in some cancers. NTHL1 overexpression leads to genomic instability in non-transformed human bronchial epithelial cells and may lead to malignant transformation (Limpose et al. 2018).
Evidence (PubMed): 25938944, 19346169, 29105096, 29522130, 26559593, 23940330, 27713038, 30753826

Part of: Diseases of Base Excision Repair
Child pathways:
- Defective NTHL1 substrate binding
- Defective NTHL1 substrate processing

Members (sub-pathways included) (1): NTHL1